MNXR103542: RE1807

Reaction: 3alpha,7alpha-dihydroxy-5beta-cholestan-26-oic acid (MNXM1107208) + H(+) (MNXM1) + NADPH (MNXM738702) = (25R)-3alpha,7alpha-dihydroxy-5beta-cholestan-26-al (MNXM1174) + NADP(+) (MNXM5) + H2O (WATER)
Mass and charge balanced.

The same reaction in each source database:
- BiGG RE1807C (RE1807): 2 H+ + Nicotinamide adenine dinucleotide phosphate - reduced + 3alpha,7alpha-Dihydroxy-5beta-cholestanate = H2O H2O + Nicotinamide adenine dinucleotide phosphate + 3alpha,7alpha-Dihydroxy-5beta-cholestan-26-al
- BiGG RE1807M (RE1807): 2 H+ + Nicotinamide adenine dinucleotide phosphate - reduced + 3alpha,7alpha-Dihydroxy-5beta-cholestanate = H2O H2O + Nicotinamide adenine dinucleotide phosphate + 3alpha,7alpha-Dihydroxy-5beta-cholestan-26-al
